Organism: Yersinia pestis bv. Antiqua (strain Antiqua)

Sub-pathway: GMP from guanine
Step 1 of 1: Xanthine-guanine phosphoribosyltransferase, gene gpt (YPA_2717), UniProt Q1C4E3, EC 2.4.2.-, 2.4.2.22
  guanine + 5-phospho-alpha-D-ribose 1-diphosphate => GMP + diphosphate [RHEA:25424]
  xanthine + 5-phospho-alpha-D-ribose 1-diphosphate => XMP + diphosphate [RHEA:10800]
  hypoxanthine + 5-phospho-alpha-D-ribose 1-diphosphate => IMP + diphosphate [RHEA:17973]
  Cofactors: Mg(2+)
  Location: Cell inner membrane; Peripheral membrane protein
  Function: Purine salvage pathway enzyme that catalyzes the transfer of the ribosyl-5-phosphate group from 5-phospho-alpha-D-ribose 1-diphosphate (PRPP) to the N9 position of the 6-oxopurines guanine and xanthine to form the corresponding ribonucleotides GMP (guanosine 5'-monophosphate) and XMP (xanthosine 5'-monophosphate), with the release of PPi. To a lesser extent, also acts on hypoxanthine.
  Evidence for the pathway: by sequence model

Pathway: GMP biosynthesis via salvage pathway (purine metabolism) in Yersinia pestis bv. Antiqua (strain Antiqua).
